EC 2.8.1.16: L-aspartate semialdehyde sulfurtransferase

Reaction catalysed:
- L-aspartate 4-semialdehyde + reduced 2[4Fe-4S]-[ferredoxin] + hydrogen sulfide + 3 H(+) = oxidized 2[4Fe-4S]-[ferredoxin] + L-homocysteine + H2O
Comments:
- The enzyme, characterized from the archaeon Methanosarcina acetivorans, participates in an L-methionine biosysnthetic pathway found in most of the methanogenic archaea.
Class: Transferases (EC 2.-.-.-) > Transferring sulfur-containing groups (EC 2.8.-.-) > Sulfurtransferases (EC 2.8.1.-)
Rhea reactions: L-aspartate 4-semialdehyde + reduced 2[4Fe-4S]-[ferredoxin] + hydrogen sulfide + 3 H(+) = oxidized 2[4Fe-4S]-[ferredoxin] + L-homocysteine + H2O (RHEA:58412)
Pathways recorded on its proteins:
- Amino-acid biosynthesis (2)

Swiss-Prot proteins (2 in 2 organisms):
- Methanocaldococcus jannaschii (strain ATCC 43067 / DSM 2661 / JAL-1 / JCM 10045 / NBRC 100440) (Methanococcus jannaschii): MJ0100 (Q57564)
- Methanosarcina acetivorans (strain ATCC 35395 / DSM 2834 / JCM 12185 / C2A): MA_1821 (Q8TPT4)
